Pathways for phospholipid biosynthesis in mammalian cells
A retrospective: Use of Escherichia coli as a vehicle to study phospholipid synthesis and function. William Dowhan. Biochim Biophys Acta. ;1831(3):471-494. PMC3513495, F2

Pathways for phospholipid biosynthesis in mammalian cells. The zig-zig lines in each red structure represent the long chain fatty acids on the phosphatidyl moiety. These are mostly saturated at the sn-1 position of unsaturated at the sn-2 position of the glycerol backbone. The components of each fatty acid are color coded as to the building blocks from which they are derived. The enzymes are located in the cytoplasm and the endoplasmic reticulum. The “Kennedy Pathway” generally refers to the pathways beginning with ethanolamine and choline. Not shown are the formation of PS from PE or PC by head group exchange with serine, the decarboxylation of PS to form PE, the methylation of PE by S-adenosyl methionine to form PC, and the formation of PG and CL in the mitochondria.
